Target: IFNLR1+IL10RB
Organism: Homo sapiens
Identifier: complex of Q08334_Q8IU57

Regulation collected from pathway and interaction resources:
IFNL1 (Interferon lambda-1) acts on IFNLR1+IL10RB [CellPhoneDB, HPMR, ICELLNET; PMID 12469119]
IFNL2 (Interferon lambda-2) acts on IFNLR1+IL10RB [CellPhoneDB, ICELLNET; PMID 12469119]
IFNL3 (Interferon lambda-3) acts on IFNLR1+IL10RB [CellPhoneDB, HPMR, ICELLNET; PMID 12469119]

Intercellular roles and location: cell surface, extracellular, intracellular, plasma membrane, plasma membrane transmembrane, receptor, transmembrane